C1a-C2a:*-*:C2c-C2y; C2b-C1x:*-*:C1b+C2c-C1x+C1z; C2b-C1y:*-C1z:C1b+C2c-C1b+C2y; C2b-C1y:*-C1z:C1b+C2c-C1x+C1z; C2c-C1z:*-C1y:C1a+C1a+C2b-C1a+C1a+C1x; C2c-C1z:*-C1y:C1a+C1b+C2b-C1a+C1x+C1y
KEGG reaction class RC00642 (atom-type changes at the reaction centre, the different atoms and the matched atoms)

Substrate-product pairs:
- Geranylgeranyl diphosphate / ent-Copalyl diphosphate
- Geranylgeranyl diphosphate / Copalyl diphosphate
- Geranylgeranyl diphosphate / 9alpha-Copalyl diphosphate

Reactions:
- Geranylgeranyl diphosphate <=> ent-Copalyl diphosphate (R02068)
- Geranylgeranyl diphosphate <=> Copalyl diphosphate (R06298)
- Geranylgeranyl diphosphate <=> 9alpha-Copalyl diphosphate (R06312)
